Kallidin
Rattus norvegicus, Comparative Toxicogenomics Database, MeSH D007609

Kallidin results in increased secretion of protein:
- Tac1 (PMID 16039053)

Interactions in context:
- butaprost promotes the reaction [Kallidin results in increased secretion of TAC1 protein] (PMID 16039053)
- Dinoprostone promotes the reaction [Kallidin results in increased secretion of TAC1 protein] (PMID 16039053)
- Iloprost promotes the reaction [Kallidin results in increased secretion of TAC1 protein] (PMID 16039053)
- Misoprostol promotes the reaction [Kallidin results in increased secretion of TAC1 protein] (PMID 16039053)
- Prostaglandin D2 promotes the reaction [Kallidin results in increased secretion of TAC1 protein] (PMID 16039053)
